5 reactions in ModelSEED biochemistry, ordered through shared intermediates.

1. rxn02647 | Octadecanal alkane-lyase | H+ + Octadecanal <=> CO + Heptadecane | EC 4.1.99.5
2. rxn08019 | stearate-[acyl-carrier-protein] ligase | ATP + ocdca + ACP <=> PPi + AMP + H+ + Octadecanoyl-ACP | EC 6.2.1.20
3. rxn22065 | RXN-11707.c | Octadecanal + ACP + NAD-P-OR-NOP <=> 2 H+ + Stearoyl-[acyl-carrier protein] + NADH-P-OR-NOP | EC 1.2.1.80
4. rxn34745 | long-chain-fatty-acid-[acyl-carrier-protein] ligase (18:0) | ATP + ocdca + ACP <=> PPi + AMP + H+ + Stearoyl-[acyl-carrier protein]
5. rxn39416 | Octadecanal alkane-lyase | 2 NADPH + O2 + H+ + Octadecanal => H2O + 2 NADP + Formate + Heptadecane

These steps belong to the MetaCyc pathway heptadecane biosynthesis.
Classes: Alkane Biosynthesis; Carbohydrate Biosynthesis